Pathway figure: Schematic depiction of the nucleotide excision repair (NER) pathway
Paper: Biological and Therapeutic Relevance of Nonreplicative DNA Polymerases to Cancer. Jason L. Parsons, et al. Antioxid Redox Signal. 2013 Mar 10;18(8):851-873. PMC3557440, FIG. 6

Caption: Schematic depiction of the nucleotide excision repair (NER) pathway. The NER pathway can carry out repair of most nucleotidic damage and lesions that cause distortion of the DNA double helix. The DNA damage is recognized by the XPC-Rad23B complex, and the helicase activity of the transcription factor IIH (TFIIH), consisting of XPB and XPD, carries out strand unwinding at the damage site. The first incision is carried out by the endonuclease XPG 3′—to the lesion, and the second incision, 5′—to the damage—is performed by the XPF/ERCC1 complex. After removal of the damaged nucleotide sequence, the remaining gap is filled by a DNA polymerase, and the nick is sealed by a DNA ligase.
